ARHGAP27 (Rho GTPase activating protein 27)
Signalling relations curated in SPIKE. Organism: Homo sapiens.

Member of: RhoGAPs (family)